Cardiovascular signaling
Organism: Rattus norvegicus. WikiPathways WP590.
Classified as: signaling pathway; cardiovascular system homeostasis pathway

Process describing the cardiovascular signalling pathway, reacting to ECM-receptor interactions, Wnt ligands binding to the Frizzled Receptor, and cytokine interactions.

Steps of the pathway (the order is not curated; it follows the arrows of the diagram):
1. Vav2 leads to Arhgef7
2. Arhgef7 leads to Cell Maintenance
3. (Egf, Figf (Vegfd), Pgf) leads to (Erbb2, Pdgfra)
4. Hspa1a inhibits Mapk8
5. Cfl1 leads to Actin Stabilization (dashed line)
6. Akt1 leads to Cell Maintenance (dashed line)
7. Akt1 inhibits Mapk8
8. Akt1 leads to Wnt Signaling (dashed line)
9. Wasf1 leads to Actin Polymerization (dashed line)
10. (Wnt2b, Wnt2) leads to Frizzled Receptor Binding
11. Frizzled Receptor Binding leads to Hint1 (Hint1-ps1) (dashed line)
12. Frizzled Receptor Binding leads to Racgap1 (dashed line)
13. (Casp2, Casp3, Casp6) leads to Sepp1 (Selenop):Map2k6 complex (dashed line)
14. Sepp1 (Selenop):Map2k6 complex leads to Hspb1 (dashed line)
15. Sepp1 (Selenop):Map2k6 complex leads to Mapk6
16. Mapk6 leads to Stmn1
17. Mapk6 leads to DNA (dashed line)
18. DNA leads to Birc3
19. DNA leads to Apoptosis; Inflammation; Differentiation; Proliferation
20. Apoptosis; Inflammation; Differentiation; Proliferation leads to Cell Cycle
21. (Col1a1, Col4a1, Vwf, Col5a2, TnC, Col5a3, Col5a1, Thbs2, COL4A2, Col11a1) leads to Itga7
22. Pr1 leads to Mapk6 (dashed line)

Also drawn, without a connecting line: Capn6; Rras2

Gene products (38): Akt1, Egf, Hspa1a, Erbb2, Col1a1, Selenop, Col4a1, Vwf, Col5a2, Arhgef7, Capn6, Hspb1, Stmn1, Itga7, Casp2, Vav2, Tnc, Vegfd, Mapk6, Wnt2b, Rras2, Col5a3, Pdgfra, Racgap1, Casp3, Map2k6, Cfl1, Casp6, Col5a1, Pgf, Hint1-ps1, Birc3, Thbs2, Mapk8, Col4a2, Col11a1, Wnt2, Wasf1

Diagram labels: Receptor Tyrosine Kinases; Cytokine-Cytokine Receptor Interactions; Wnt Ligands; Caspases; MEK; ECM-Receptor Interactions; ERK; Integrin a & b Signaling